Reaction: 5-methylsulfanyl-2,3-dioxopentyl phosphate + 3 H2O = 4-methylsulfanyl-2-oxobutanoate + formate + phosphate
Not balanced or not checked.

The same reaction in each source database:
- BiGG: Formate + 6 H+ + Phosphate + 2-keto-4-methylthiobutyrate = 3 H2O H2O + 2,3-diketo-5-methylthio-1-phosphopentane
- ModelSEED: 3 H2O + 2,3-diketo5-methylthio-1-phosphopentane = Phosphate + Formate + 6 H+ + 4-methylthio 2-oxobutyrate

Names: 2 3 diketo 5 methylthio 1 phosphopentane degradation reaction; 2,3-diketo-5-methylthio-1-phosphopentane degradation reaction; DKMPPD2

Source identifiers: BiGG DKMPPD2, ModelSEED rxn10075
MetaNetX MNXR138246
